Histamine H2/H3 receptor agonists/antagonists
KEGG reference pathway map07227
Class: Pathway map

Compounds
Histamine (C00388)
Burimamide (C07448)
N-Guanylhistamine (C07454)
Thiaburimamide (C11800)
4-Methylhistamine (C17929)
Dimaprit (C17930)
Imetit (C17931)
Immepip (C17932)
Thioperamide (C17933)
Clobenpropit (C17934)

References
Yamakawa K. et al. [Medicinal Chemistry (5th ed)] (In Japanase) Kodansha Scientific
